coproporphyrin I
Rattus norvegicus, Comparative Toxicogenomics Database, MeSH C031467

Effects on cell and tissue processes:
- [Okadaic Acid results in increased response to xenobiotic stimulus] which results in increased abundance of coproporphyrin I, in Feces (PMID 35037095)
